4-chloroaniline
Mesocricetus auratus, Comparative Toxicogenomics Database, MeSH C004658

Interactions in context:
- NAT2 protein results in increased acetylation of 4-chloroaniline (PMID 15627487)
